KDSB, 3-deoxy-manno-octulosonate cytidylyltransferase (Arabidopsis thaliana)

Lipid-related gene in the LIPID MAPS Proteome Database (LMP009684). Gene ID 841733. UniProt Q9C920.

Alternate names: 3-deoxy-manno-octulosonate cytidylyltransferase
EC Number: 2.7.7.38
Summary: Encodes a putative CMP-KDO (3-deoxy-D-manno-octulosonate) synthetase.
Biophysicochemical Properties: pH dependence: Optimum pH is 9.5. {ECO:0000269 PubMed:21893514};
Catalytic Activity: CTP + 3-deoxy-D-manno-octulosonate = diphosphate + CMP-3-deoxy-D-manno-octulosonate. {ECO:0000269 PubMed:19914588}.
Cofactor: Name=Mg(2+); Xref=ChEBI:CHEBI:18420;
Function: Catalyzes the production of the sugar nucleotide CMP-3- deoxy-D-manno-octulosonate (CMP-KDO). CTP is the preferred nucleotide donor, but it can partially be replaced with UTP. Activates KDO during the biosynthesis of rhamnogalacturonan II (RG-II), a structurally complex pectic polysaccharide of the primary cell wall. RG-II is essential for the cell wall integrity of rapidly growing tissues and pollen tube growth and elongation. {ECO:0000269 PubMed:19914588, ECO:0000269 PubMed:21893514}.
Pathway: Nucleotide-sugar biosynthesis; CMP-3-deoxy-D-manno- octulosonate biosynthesis; CMP-3-deoxy-D-manno-octulosonate from 3-deoxy-D-manno-octulosonate and CTP: step 1/1.
Similarity: Belongs to the KdsB family. {ECO:0000305}.
Subcellular Location: Mitochondrion outer membrane {ECO:0000305 PubMed:21893514, ECO:0000305 PubMed:21896887}; Peripheral membrane protein {ECO:0000305 PubMed:21893514, ECO:0000305 PubMed:21896887}.
Tissue Specificity: Expressed in roots, leaves, stems and siliques. {ECO:0000269 PubMed:19914588}.
KEGG pathways: Metabolic pathways
BioCyc pathways: biosynthesis I; biosynthesis II (from D-arabinose 5-phosphate); superpathway of (KDO)2-lipid A biosynthesis
GO function: 3-deoxy-manno-octulosonate cytidylyltransferase activity (IDA)
GO process: cell wall organization (IEA); CMP-keto-3-deoxy-D-manno-octulosonic acid biosynthetic process (IDA); lipopolysaccharide biosynthetic process (IEA); pollen development (IMP); pollen tube growth (IMP)
GO component: integral component of mitochondrial outer membrane (IDA); mitochondrion (IDA)
Domains: 3-deoxy-D-manno-octulosonate cytidylyltransferase; Acylneuraminate cytidylyltransferase; Nucleotide-diphospho-sugar transferases